Neu3 (MGI:MGI:1355305)
Organism: Mus musculus
Type: Gene Ontology causal activity model

Annotated activities:
- Neu3 has alpha-sialidase activity [sequence orthology: PMID 12730204]
- Neu3 acts causally upstream of or within carbohydrate metabolic process [sequence orthology: PMID 12730204]
Other statements:
- Neu3 (located in plasma membrane) [sequence orthology: PMID 12730204]